probable acyl-CoA dehydrogenase (PA4199)

Organism: Pseudomonas aeruginosa PAO1
Location: Cytoplasmic
General function: oxidation-reduction process, metabolic process
Specific function: acyl-CoA dehydrogenase activity, oxidoreductase activity, acting on the CH-CH group of donors, flavin adenine dinucleotide binding

Reactions:
a 2,3,4-saturated fatty acyl CoA + an oxidized electron-transfer flavoprotein + H + => a trans-2-enoyl-CoA + a reduced electron-transfer flavoprotein
a 2,3,4-saturated fatty acyl CoA + an oxidized electron-transfer flavoprotein + H+ => a trans-2-enoyl-CoA + a reduced electron-transfer flavoprotein

Gene Ontology:
Function: acyl-CoA dehydrogenase activity; oxidoreductase activity, acting on the CH-CH group of donors; flavin adenine dinucleotide binding
Process: oxidation-reduction process; metabolic process